Organism: Escherichia coli K-12 MG1655
General function: toxin transport
Specific function: Uptake of antimicrobial peptides. Required for the transport of microcin B17 (MccB17), microcin 25 (Mcc25) and proline-rich antimicrobial peptides into the cell.

Gene Ontology:
Function: ATP binding; ATPase activity, coupled to transmembrane movement of substances; integral component of plasma membrane; microcin B17 transport; microcin transport; microcin uptake transporter activity; peptide transport; peptide transporter activity; protein transport; response to antibiotic; secondary active transmembrane transporter activity; toxin transport; toxin transporter activity

Protein: Peptide antibiotic transporter SbmA (sbmA, b0377, UniProt P0AFY6)